Regulon: TPP regulon
Species: Shewanella sediminis HAW-EB3
Database: RegPrecise 3
Biological process: Thiamine biosynthesis
Effector: Thiamine pyrophosphate
Regulator family: RF00059
Regulog: TPP - Shewanellaceae
Regulator type: RNA regulatory element
Size: 10 genes in 2 operons
Method: comparative genomics reconstruction; positions are relative to the first gene's start codon

Regulated operons:
- omp_thi-ykoF-pnuT-thiK. Element: TGCCGGCGCCAAGGG... at -186 (score 67.5). Genes: omp_thi (Ssed_2752): predicted thiamin-specific outer membrane transporter, TonB-dependent; ykoF (Ssed_2751): Thiamin/hydroxymethyl pyrimidine-binding YkoF, putative; pnuT (Ssed_2750): Predicted thiamin transporter PnuT; thiK (Ssed_2749): predicted thiamine kinase, aminoglycoside phosphotransferase family.
- thiC-thiDE-thiF-thiS-thiG-thiH. Element: ACATCTTGTCGGAGT... at -298 (score 70.2). Genes: thiC (Ssed_2013): Phosphomethylpyrimidine synthase; thiDE (Ssed_2014): Phosphomethylpyrimidine kinase (EC 2.7.4.7) / Thiamin-phosphate pyrophosphorylase (EC 2.5.1.3); thiF (Ssed_2015): Sulfur carrier protein adenylyltransferase ThiF; thiS (Ssed_2016): Sulfur carrier protein ThiS; thiG (Ssed_2017): Thiazole synthase; thiH (Ssed_2018): 2-iminoacetate synthase (EC 1.3.99.n2).
